hsa-miR-150-3p
Type: microRNA
Organism: Homo sapiens
Identifier: URS00005EAAAD_9606

Curated causal relations that act on it:
1. Hypoxia (stimulus) represses the expression of hsa-miR-150-3p (microRNA) (indirect).
  Evidence (PMID 26622579; Homo sapiens, CAPAN-2 cell): The results show that miR-150, which normally suppresses CXCR4 expression, is downregulated by hypoxia in pancreatic cancer tissues and cells, leading to increased CXCR4 expression and promoting cancer cell migration and invasion.